Phenylephrine (part 6 of 7)
Rattus norvegicus, Comparative Toxicogenomics Database, MeSH D010656

- N-(2-cyclohexyloxy-4-nitrophenyl)methanesulfonamide inhibits the reaction [Phenylephrine results in increased positive regulation of vasoconstriction], in Aorta, Thoracic (PMID 28987480)
- N-(2-cyclohexyloxy-4-nitrophenyl)methanesulfonamide inhibits the reaction [Phenylephrine results in increased positive regulation of vasoconstriction], in Aorta (PMID 32738273)
- N-(2-cyclohexyloxy-4-nitrophenyl)methanesulfonamide promotes the reaction [Cadmium Chloride inhibits the reaction [Acetylcholine inhibits the reaction [Phenylephrine results in increased positive regulation of vasoconstriction]]], in Aorta (PMID 32738273)
- NG-Nitroarginine Methyl Ester promotes the reaction [Cadmium Chloride promotes the reaction [Phenylephrine results in increased positive regulation of vasoconstriction]], in Mesenteric Arteries (PMID 32738273)
- NG-Nitroarginine Methyl Ester promotes the reaction [Phenylephrine results in increased positive regulation of vasoconstriction], in Mesenteric Arteries (PMID 32738273)
- Nicotine inhibits the reaction [Acetylcholine inhibits the reaction [Phenylephrine affects positive regulation of vasoconstriction]], in Aorta, Thoracic, Endothelial Cells (PMID 20694523)
- Nifedipine inhibits the reaction [Cyclosporine inhibits the reaction [Phenylephrine results in increased positive regulation of vasoconstriction]], in Kidney, Blood Vessels (PMID 28899749)
- [Nitric Oxide deficiency co-treated with Peptides] promotes the reaction [Phenylephrine results in increased positive regulation of vasoconstriction], in Aorta, Thoracic (PMID 28987480)
- Nitric Oxide deficiency inhibits the reaction [Peptides inhibits the reaction [Mercuric Chloride promotes the reaction [Phenylephrine results in increased positive regulation of vasoconstriction]]], in Aorta, Thoracic (PMID 28987480)
- Nitric Oxide deficiency promotes the reaction [Phenylephrine results in increased positive regulation of vasoconstriction], in Mesenteric Arteries (PMID 28700905)
- Nitric Oxide deficiency promotes the reaction [Phenylephrine results in increased positive regulation of vasoconstriction], in Aorta, Thoracic (PMID 28987480)
- Nitroarginine inhibits the reaction [endotoxin, Escherichia coli inhibits the reaction [Phenylephrine results in increased positive regulation of vasoconstriction]], in Aorta (PMID 32464219)
- Nitroprusside inhibits the reaction [Phenylephrine affects positive regulation of vasoconstriction], in Aorta, Thoracic (PMID 17658639, 20694523)
- Nitroprusside inhibits the reaction [Phenylephrine results in increased positive regulation of vasoconstriction], in Aorta (PMID 32738273)
- [Oxygen deficiency co-treated with Glucose deficiency] inhibits the reaction [Phenylephrine results in increased positive regulation of vasoconstriction], in Penis (PMID 23758074)
- Oxygen deficiency inhibits the reaction [Amino Acids, Peptides, and Proteins promotes the reaction [Phenylephrine affects positive regulation of vasoconstriction]], in Aorta, Thoracic (PMID 9756530)
- Oxygen deficiency inhibits the reaction [Phenylephrine affects positive regulation of vasoconstriction], in Aorta, Thoracic (PMID 9756530)
- Ozone promotes the reaction [Phenylephrine results in increased positive regulation of vasoconstriction], in Aorta (PMID 29329427)
- Peptides inhibits the reaction [Mercuric Chloride inhibits the reaction [Nitric Oxide deficiency promotes the reaction [Phenylephrine results in increased positive regulation of vasoconstriction]]], in Aorta, Thoracic (PMID 28987480)
- Peptides inhibits the reaction [Mercuric Chloride promotes the reaction [acetovanillone inhibits the reaction [Phenylephrine results in increased positive regulation of vasoconstriction]]], in Aorta, Thoracic (PMID 28987480)
- Peptides inhibits the reaction [Mercuric Chloride promotes the reaction [Indomethacin inhibits the reaction [Phenylephrine results in increased positive regulation of vasoconstriction]]], in Aorta, Thoracic (PMID 28987480)
- Peptides inhibits the reaction [Mercuric Chloride promotes the reaction [Losartan inhibits the reaction [Phenylephrine results in increased positive regulation of vasoconstriction]]], in Aorta, Thoracic (PMID 28987480)
- Peptides inhibits the reaction [Mercuric Chloride promotes the reaction [N-(2-cyclohexyloxy-4-nitrophenyl)methanesulfonamide inhibits the reaction [Phenylephrine results in increased positive regulation of vasoconstriction]]], in Aorta, Thoracic (PMID 28987480)
- Peptides inhibits the reaction [Mercuric Chloride promotes the reaction [Phenylephrine results in increased positive regulation of vasoconstriction]], in Aorta, Thoracic (PMID 28987480)
- Phenylephrine affects positive regulation of vasoconstriction, in Aorta, Thoracic (PMID 17658639, 19943121, 9756530)
- Phenylephrine affects positive regulation of vasoconstriction, in Aorta, Thoracic, Endothelial Cells (PMID 20694523)
- Phenylephrine results in increased positive regulation of vasoconstriction, in Aorta (PMID 22171090, 24392635, 24449418)
- Phenylephrine results in increased positive regulation of vasoconstriction, in Mesenteric Arteries (PMID 26873547, 28700905)
- Phenylephrine results in increased positive regulation of vasoconstriction, in Penis (PMID 23758074)
- Phenylephrine results in increased positive regulation of vasoconstriction, in Aorta, Thoracic (PMID 22488414, 28946194, 28987480)
- Phenylephrine results in increased positive regulation of vasoconstriction, in Penis, Blood Vessels (PMID 28299329)
- Phenylephrine results in increased positive regulation of vasoconstriction, in Kidney, Blood Vessels (PMID 28899749)
- Phenylephrine results in increased positive regulation of vasoconstriction, in Pulmonary Artery (PMID 30689673, 36942326)
- Phenylephrine results in increased positive regulation of vasoconstriction, in Tail, Arteries (PMID 32931794)
- Phenylephrine results in increased positive regulation of vasoconstriction, in Aorta, Muscle, Smooth, Vascular, Cells, Cultured (PMID 28068085)
- Propylthiouracil inhibits the reaction [Monocrotaline promotes the reaction [Phenylephrine results in increased positive regulation of vasoconstriction]], in Pulmonary Artery (PMID 36942326)
- Pyruvaldehyde inhibits the reaction [Acetylcholine inhibits the reaction [Phenylephrine results in increased positive regulation of vasoconstriction]], in Aorta (PMID 27131411)
- Pyruvaldehyde promotes the reaction [Phenylephrine results in increased positive regulation of vasoconstriction], in Aorta (PMID 27131411)
- Quercetin inhibits the reaction [[Oxygen deficiency co-treated with Glucose deficiency] inhibits the reaction [Phenylephrine results in increased positive regulation of vasoconstriction]], in Penis (PMID 23758074)
- Quercetin inhibits the reaction [Phenylephrine results in increased positive regulation of vasoconstriction], in Aorta, Thoracic (PMID 22488414)
- Simvastatin inhibits the reaction [Phenylephrine results in increased positive regulation of vasoconstriction], in Aorta (PMID 24449418)
- sodium arsenite inhibits the reaction [Acetylcholine inhibits the reaction [Phenylephrine affects positive regulation of vasoconstriction]], in Aorta, Thoracic, Endothelial Cells (PMID 20694523)
- sodium arsenite inhibits the reaction [Acetylcholine inhibits the reaction [Phenylephrine affects positive regulation of vasoconstriction]], in Aorta, Thoracic (PMID 17658639, 19943121)
- [Streptozocin co-treated with Dietary Fats] inhibits the reaction [Acetylcholine inhibits the reaction [Phenylephrine results in increased positive regulation of vasoconstriction]], in Aorta, Thoracic (PMID 28946194)
- Streptozocin inhibits the reaction [Acetylcholine inhibits the reaction [Phenylephrine results in increased positive regulation of vasoconstriction]], in Aorta (PMID 27131411)
- Streptozocin inhibits the reaction [AGT protein modified form inhibits the reaction [Phenylephrine results in increased positive regulation of vasoconstriction]], in Penis, Blood Vessels (PMID 28299329)
- Streptozocin inhibits the reaction [Carbachol inhibits the reaction [Phenylephrine results in increased positive regulation of vasoconstriction]], in Penis, Blood Vessels (PMID 28299329)
- Streptozocin promotes the reaction [Phenylephrine results in increased positive regulation of vasoconstriction], in Aorta (PMID 27131411)
- Tetraethylammonium inhibits the reaction [Phenylephrine results in increased positive regulation of vasoconstriction], in Aorta (PMID 24842837)
- tributyltin promotes the reaction [Phenylephrine results in increased positive regulation of vasoconstriction], in Mesenteric Arteries (PMID 26873547)
- Uric Acid inhibits the reaction [Acetylcholine inhibits the reaction [Phenylephrine affects positive regulation of vasoconstriction]], in Aorta, Thoracic (PMID 17658639)
- Verapamil inhibits the reaction [Cyclosporine inhibits the reaction [Phenylephrine results in increased positive regulation of vasoconstriction]], in Kidney, Blood Vessels (PMID 28899749)
- Vitamin E inhibits the reaction [Diazinon inhibits the reaction [Phenylephrine results in increased positive regulation of vasoconstriction]], in Aorta (PMID 24392635)
- 4-(4-fluorophenyl)-2-(4-hydroxyphenyl)-5-(4-pyridyl)imidazole inhibits the reaction [Phenylephrine results in decreased protein import into nucleus], in Myocytes, Cardiac, Cells, Cultured (PMID 25341891)
- leptomycin B inhibits the reaction [Phenylephrine results in decreased protein import into nucleus], in Myocytes, Cardiac, Cells, Cultured (PMID 25341891)
- Phenylephrine results in decreased protein import into nucleus, in Myocytes, Cardiac, Cells, Cultured (PMID 25341891)
- trichostatin A inhibits the reaction [Phenylephrine results in decreased protein import into nucleus], in Myocytes, Cardiac, Cells, Cultured (PMID 25341891)
- manganese(III)-tetrakis(4-benzoic acid)porphyrin inhibits the reaction [Phenylephrine results in increased reactive oxygen species biosynthetic process], in Myocytes, Cardiac, Cells, Cultured (PMID 25449040)
- Phenylephrine results in increased reactive oxygen species biosynthetic process, in Myocytes, Cardiac, Cells, Cultured (PMID 25107896, 25449040)
- polydatin inhibits the reaction [Phenylephrine results in increased reactive oxygen species biosynthetic process], in Myocytes, Cardiac, Cells, Cultured (PMID 25449040)
- VEGFA protein inhibits the reaction [Phenylephrine results in increased reactive oxygen species biosynthetic process], in Myocytes, Cardiac, Cells, Cultured (PMID 25107896)
- 5-methylurapidil inhibits the reaction [Phenylephrine results in increased regulation of blood pressure], in Blood Vessels (PMID 7906241)
- Atropine affects the reaction [Phenylephrine results in increased regulation of blood pressure], in Blood Vessels (PMID 10226855)
- Atropine promotes the reaction [Phenylephrine results in increased regulation of blood pressure], in Cardiovascular System (PMID 3525850)
- Enalapril inhibits the reaction [Phenylephrine results in increased regulation of blood pressure], in Blood Vessels (PMID 2899445)
- MDL 75608A inhibits the reaction [Phenylephrine results in increased regulation of blood pressure], in Blood Vessels (PMID 7906241)
- Ouabain promotes the reaction [Phenylephrine results in increased regulation of blood pressure], in Cardiovascular System (PMID 11471047)
- Phenylephrine results in increased regulation of blood pressure, in Cardiovascular System (PMID 11471047, 3525850, 7828305)
- Phenylephrine results in increased regulation of blood pressure, in Blood Vessels (PMID 10226855, 11516799, 1330408)
- Phenylephrine results in increased regulation of blood pressure, in Arteries (PMID 7252851)
- 4-(4-fluorophenyl)-2-(4-hydroxyphenyl)-5-(4-pyridyl)imidazole inhibits the reaction [Phenylephrine affects regulation of cell size], in Myocytes, Cardiac, Cells, Cultured (PMID 25341891)
- kenpaullone promotes the reaction [Phenylephrine affects regulation of cell size], in Myocytes, Cardiac, Cells, Cultured (PMID 25341891)
- leptomycin B inhibits the reaction [Phenylephrine affects regulation of cell size], in Myocytes, Cardiac, Cells, Cultured (PMID 25341891)
- Phenylephrine affects regulation of cell size, in Myocytes, Cardiac (PMID 23818984)
- Phenylephrine affects regulation of cell size, in Myocytes, Cardiac, Cells, Cultured (PMID 25341891)
- Phenylephrine results in increased regulation of cell size, in Myocytes, Cardiac, Cells, Cultured (PMID 17121852)
- [Phenylephrine results in increased regulation of cell size] which results in increased expression of RBCK1 protein, in Myocytes, Cardiac, Cells, Cultured (PMID 17121852)
- trichostatin A inhibits the reaction [Phenylephrine affects regulation of cell size], in Myocytes, Cardiac, Cells, Cultured (PMID 25341891)
- Atropine affects the reaction [Phenylephrine affects regulation of heart rate], in Heart (PMID 10226855)
- Phenylephrine affects regulation of heart rate, in Heart (PMID 10226855)
- [Charybdotoxin co-treated with 1H-(1,2,4)oxadiazolo(4,3-a)quinoxalin-1-one] inhibits the reaction [Nitric Oxide inhibits the reaction [Phenylephrine results in increased regulation of membrane potential]], in Mesenteric Arteries, Muscle, Smooth, Vascular (PMID 11429390)
- Charybdotoxin inhibits the reaction [linsidomine inhibits the reaction [Phenylephrine results in increased regulation of membrane potential]], in Mesenteric Arteries, Muscle, Smooth, Vascular (PMID 11429390)
- Charybdotoxin inhibits the reaction [Nitric Oxide inhibits the reaction [Phenylephrine results in increased regulation of membrane potential]], in Mesenteric Arteries, Muscle, Smooth, Vascular (PMID 11429390)
- linsidomine inhibits the reaction [Phenylephrine results in increased regulation of membrane potential], in Mesenteric Arteries, Muscle, Smooth, Vascular (PMID 11429390)
- Nitric Oxide inhibits the reaction [Phenylephrine results in increased regulation of membrane potential], in Mesenteric Arteries, Muscle, Smooth, Vascular (PMID 11429390)
- Phenylephrine results in increased regulation of membrane potential, in Mesenteric Arteries (PMID 11429390)
- 4-(4-fluorophenyl)-2-(4-hydroxyphenyl)-5-(4-pyridyl)imidazole inhibits the reaction [Phenylephrine affects regulation of nucleus size], in Myocytes, Cardiac, Cells, Cultured (PMID 25341891)
- kenpaullone promotes the reaction [Phenylephrine affects regulation of nucleus size], in Myocytes, Cardiac, Cells, Cultured (PMID 25341891)
- leptomycin B inhibits the reaction [Phenylephrine affects regulation of nucleus size], in Myocytes, Cardiac, Cells, Cultured (PMID 25341891)
- Phenylephrine affects regulation of nucleus size, in Myocytes, Cardiac, Cells, Cultured (PMID 25341891)
- trichostatin A inhibits the reaction [Phenylephrine affects regulation of nucleus size], in Myocytes, Cardiac, Cells, Cultured (PMID 25341891)
- Chlorpyrifos inhibits the reaction [Phenylephrine results in increased regulation of systemic arterial blood pressure by baroreceptor feedback], in Cardiovascular System (PMID 29471072)
- Phenylephrine results in increased regulation of systemic arterial blood pressure by baroreceptor feedback, in Cardiovascular System (PMID 29471072)
- Phenylephrine results in increased regulation of vascular associated smooth muscle contraction, in Aorta (PMID 24449418)
- Simvastatin inhibits the reaction [Phenylephrine results in increased regulation of vascular associated smooth muscle contraction], in Aorta (PMID 24449418)
- [Cadmium Chloride results in increased abundance of Cadmium] promotes the reaction [Phenylephrine inhibits the reaction [Dinoprost results in increased smooth muscle contraction]], in Myometrium (PMID 27164925)
- caffeic acid inhibits the reaction [Phenylephrine results in increased smooth muscle contraction], in Aorta (PMID 32991861)
- Phenylephrine inhibits the reaction [Dinoprost results in increased smooth muscle contraction], in Myometrium (PMID 27164925)
- Phenylephrine results in increased smooth muscle contraction, in Aorta (PMID 32991861)
- 1,2-Dihydroxybenzene-3,5-Disulfonic Acid Disodium Salt inhibits the reaction [Indigo Carmine inhibits the reaction [Phenylephrine results in increased vasoconstriction]], in Aorta (PMID 21860752)
- 1,2-Dihydroxybenzene-3,5-Disulfonic Acid Disodium Salt inhibits the reaction [Mercuric Chloride promotes the reaction [Phenylephrine results in increased vasoconstriction]], in Aorta, Thoracic (PMID 31415774)
- 1,3-dimethoxy-5-methyl-2-(3-methyl-6-(1-methylethenyl)-2-cyclohexen-1-yl)benzene inhibits the reaction [N-arachidonylglycine inhibits the reaction [Phenylephrine results in increased vasoconstriction]], in Mesenteric Arteries (PMID 27890711)
- 1H-(1,2,4)oxadiazolo(4,3-a)quinoxalin-1-one inhibits the reaction [N-arachidonylglycine inhibits the reaction [Phenylephrine results in increased vasoconstriction]], in Mesenteric Arteries (PMID 27890711)
- 1H-(1,2,4)oxadiazolo(4,3-a)quinoxalin-1-one inhibits the reaction [naringenin inhibits the reaction [Phenylephrine results in increased vasoconstriction]], in Aorta (PMID 34411564)
- 1H-(1,2,4)oxadiazolo(4,3-a)quinoxalin-1-one inhibits the reaction [Nitric Oxide inhibits the reaction [Phenylephrine results in increased vasoconstriction]], in Mesenteric Arteries (PMID 11429390)
- 2-(2-(4-(4-nitrobenzyloxy)phenyl)ethyl)isothiourea methanesulfonate inhibits the reaction [N-arachidonylglycine inhibits the reaction [Phenylephrine results in increased vasoconstriction]], in Mesenteric Arteries (PMID 27890711)
- 2-(4-morpholinyl)-8-phenyl-4H-1-benzopyran-4-one inhibits the reaction [Mercuric Chloride promotes the reaction [Phenylephrine results in increased vasoconstriction]], in Aorta, Thoracic (PMID 31415774)
- 2-(4-morpholinyl)-8-phenyl-4H-1-benzopyran-4-one inhibits the reaction [Phenylephrine results in increased vasoconstriction], in Aorta, Thoracic (PMID 31415774)
- 2-aminoethoxydiphenyl borate inhibits the reaction [Phenylephrine results in increased vasoconstriction], in Aorta (PMID 34411564)
- 3-(5'-hydroxymethyl-2'-furyl)-1-benzylindazole inhibits the reaction [Nitric Oxide inhibits the reaction [Phenylephrine results in increased vasoconstriction]], in Aorta (PMID 18801486)
- 3-methylquercetin inhibits the reaction [AGT protein inhibits the reaction [Acetylcholine inhibits the reaction [Phenylephrine results in increased vasoconstriction]]], in Aorta, Thoracic (PMID 17374653)
- 3-methylquercetin inhibits the reaction [EDN1 protein promotes the reaction [Phenylephrine results in increased vasoconstriction]], in Aorta (PMID 18436224)
- [[4-Aminopyridine co-treated with 1H-(1,2,4)oxadiazolo(4,3-a)quinoxalin-1-one] co-treated with iberiotoxin] inhibits the reaction [linsidomine inhibits the reaction [Phenylephrine results in increased vasoconstriction]], in Mesenteric Arteries (PMID 11429390)
- [4-Aminopyridine co-treated with 1H-(1,2,4)oxadiazolo(4,3-a)quinoxalin-1-one] inhibits the reaction [linsidomine inhibits the reaction [Phenylephrine results in increased vasoconstriction]], in Mesenteric Arteries (PMID 11429390)
- 4-Aminopyridine inhibits the reaction [linsidomine inhibits the reaction [Phenylephrine results in increased vasoconstriction]], in Mesenteric Arteries (PMID 11429390)
- 4-Aminopyridine inhibits the reaction [naringenin inhibits the reaction [Phenylephrine results in increased vasoconstriction]], in Aorta (PMID 34411564)
- 5-(dimethylamino)-N-(3,4-dimethyl-5-isoxazolyl)-1-naphthalenesulfonamide inhibits the reaction [Ouabain inhibits the reaction [Phenylephrine results in increased vasoconstriction]], in Aorta (PMID 15477225)
- 9-phenanthrol inhibits the reaction [Arsenic Trioxide inhibits the reaction [Acetylcholine inhibits the reaction [Phenylephrine results in increased vasoconstriction]]], in Mesenteric Arteries (PMID 31054354)
- 9-phenanthrol inhibits the reaction [Phenylephrine results in increased vasoconstriction], in Mesenteric Arteries (PMID 25323322)
- acetovanillone inhibits the reaction [AGT protein inhibits the reaction [Acetylcholine inhibits the reaction [Phenylephrine results in increased vasoconstriction]]], in Aorta, Thoracic (PMID 17374653)
- acetovanillone inhibits the reaction [Aluminum Chloride promotes the reaction [Phenylephrine results in increased vasoconstriction]], in Mesenteric Arteries (PMID 28826906)
- acetovanillone inhibits the reaction [Aluminum Chloride promotes the reaction [Phenylephrine results in increased vasoconstriction]], in Aorta (PMID 28826906)
- acetovanillone inhibits the reaction [Ditiocarb inhibits the reaction [Nitric Oxide inhibits the reaction [Phenylephrine results in increased vasoconstriction]]], in Aorta (PMID 18801486)
- acetovanillone inhibits the reaction [EDN1 protein promotes the reaction [Phenylephrine results in increased vasoconstriction]], in Aorta (PMID 18436224)
- acetovanillone inhibits the reaction [Mercuric Chloride promotes the reaction [Phenylephrine results in increased vasoconstriction]], in Aorta, Thoracic (PMID 31415774)
- acetovanillone inhibits the reaction [Phenylephrine results in increased vasoconstriction], in Aorta (PMID 28826906)
- acetovanillone inhibits the reaction [Phenylephrine results in increased vasoconstriction], in Aorta, Thoracic (PMID 31415774)
- Acetylcholine inhibits the reaction [Phenylephrine results in increased vasoconstriction], in Aorta (PMID 10744360, 18801486, 32791093)
- Acetylcholine inhibits the reaction [Phenylephrine results in increased vasoconstriction], in Aorta, Thoracic (PMID 17374653, 24886175, 24932781)
- Acetylcholine inhibits the reaction [Phenylephrine results in increased vasoconstriction], in Thoracic Arteries (PMID 30244120)
- Acetylcholine inhibits the reaction [Phenylephrine results in increased vasoconstriction], in Mesenteric Arteries (PMID 24886175, 31054354, 32980420)
- Acetylcholine inhibits the reaction [Phenylephrine results in increased vasoconstriction], in Kidney (PMID 33476711)
- Acetylcholine inhibits the reaction [Phenylephrine results in increased vasoconstriction], in Arteries (PMID 35598716)
- Acetylcysteine inhibits the reaction [Phenylephrine results in increased vasoconstriction], in Femoral Artery (PMID 17321519)
- AGT protein inhibits the reaction [Acetylcholine inhibits the reaction [Phenylephrine results in increased vasoconstriction]], in Aorta, Thoracic (PMID 17374653)
- Air Pollutants, Occupational affects the reaction [Phenylephrine results in increased vasoconstriction], in Arteries (PMID 35598716)
- [Air Pollutants results in increased abundance of Particulate Matter] promotes the reaction [Phenylephrine results in increased vasoconstriction], in Mesenteric Arteries (PMID 24886175)
- Aluminum Chloride promotes the reaction [Phenylephrine results in increased vasoconstriction], in Aorta (PMID 28826906)
- Aluminum Chloride promotes the reaction [Phenylephrine results in increased vasoconstriction], in Mesenteric Arteries (PMID 28826906)
- Arsenic Trioxide inhibits the reaction [Acetylcholine inhibits the reaction [Phenylephrine results in increased vasoconstriction]], in Mesenteric Arteries (PMID 31054354)
- Atropine inhibits the reaction [naringenin inhibits the reaction [Phenylephrine results in increased vasoconstriction]], in Aorta (PMID 34411564)
- Bepridil inhibits the reaction [Phenylephrine results in increased vasoconstriction], in Aorta (PMID 28741374)
- Cadmium promotes the reaction [Phenylephrine results in increased vasoconstriction], in Aorta (PMID 23973752)
- Calcimycin affects the reaction [Phenylephrine results in increased vasoconstriction], in Thoracic Arteries (PMID 30244120)
- calphostin C inhibits the reaction [Phenylephrine results in increased vasoconstriction], in Lung (PMID 17179254)
- Carbachol inhibits the reaction [Phenylephrine results in increased vasoconstriction], in Mesenteric Arteries (PMID 27890711)
- Carteolol promotes the reaction [Clonidine inhibits the reaction [Phenylephrine results in increased vasoconstriction]], in Mesenteric Arteries (PMID 7479530)
- [Charybdotoxin co-treated with 1H-(1,2,4)oxadiazolo(4,3-a)quinoxalin-1-one] inhibits the reaction [linsidomine inhibits the reaction [Phenylephrine results in increased vasoconstriction]], in Mesenteric Arteries (PMID 11429390)
- [Charybdotoxin co-treated with 1H-(1,2,4)oxadiazolo(4,3-a)quinoxalin-1-one] inhibits the reaction [Nitric Oxide inhibits the reaction [Phenylephrine results in increased vasoconstriction]], in Mesenteric Arteries (PMID 11429390)
- Charybdotoxin inhibits the reaction [linsidomine inhibits the reaction [Phenylephrine results in increased vasoconstriction]], in Mesenteric Arteries (PMID 11429390)
- Charybdotoxin inhibits the reaction [Nitric Oxide inhibits the reaction [Phenylephrine results in increased vasoconstriction]], in Mesenteric Arteries (PMID 11429390)
- Charybdotoxin inhibits the reaction [nothofagin inhibits the reaction [Phenylephrine results in increased vasoconstriction]], in Kidney (PMID 32554038)
- Cilostazol inhibits the reaction [Phenylephrine results in increased vasoconstriction], in Arteries (PMID 8230891)
- Cilostazol inhibits the reaction [Phenylephrine results in increased vasoconstriction], in Aorta (PMID 8230891)
- Clonidine inhibits the reaction [Phenylephrine results in increased vasoconstriction], in Mesenteric Arteries (PMID 7479530)
- Cromakalim inhibits the reaction [Phenylephrine results in increased vasoconstriction], in Aorta, Thoracic (PMID 10201690)
- Curcumin inhibits the reaction [Fructose promotes the reaction [Phenylephrine results in increased vasoconstriction]], in Aorta (PMID 25268984)
- Deoxycholic Acid inhibits the reaction [nothofagin inhibits the reaction [Phenylephrine results in increased vasoconstriction]], in Kidney (PMID 32554038)
- Dextromethorphan inhibits the reaction [Phenylephrine results in increased vasoconstriction], in Mesenteric Artery, Superior (PMID 14751409)
- Dextromethorphan inhibits the reaction [Phenylephrine results in increased vasoconstriction], in Aorta (PMID 14751409)
- Dextromethorphan inhibits the reaction [Phenylephrine results in increased vasoconstriction], in Carotid Arteries (PMID 14751409)
- Diltiazem inhibits the reaction [Phenylephrine results in increased vasoconstriction], in Aorta, Thoracic (PMID 10201690)
- Diltiazem inhibits the reaction [Phenylephrine results in increased vasoconstriction], in Aorta (PMID 28741374)
- Ditiocarb inhibits the reaction [Acetylcholine inhibits the reaction [Phenylephrine results in increased vasoconstriction]], in Aorta (PMID 18801486)
- Ditiocarb inhibits the reaction [Nitric Oxide inhibits the reaction [Phenylephrine results in increased vasoconstriction]], in Aorta (PMID 18801486)
